Possible Homo sapiens genes, matched automatically to the figure's text: PIN1, IRS1, PI3

Caption: Pin1 has biphasic effects on insulin signaling. Pin1 associates with IRS-1 and enhances insulin signaling through upregulation of tyrosine phosphorylation in animals fed normal diets or under lean conditions. Additionally, Pin1 binds to JNK and S6K, thereby triggering insulin resistance, and both are activated by HFD feeding. Pin1 also increases the kinase activities of JNK and S6K. Positive effects exerted by Pin1 on IRS-1 can be nullified by both JNK and S6K under HFD feeding conditions, despite Pin1 expressions being increased. (P): phosphorylation of substrates; (+): Pin1 enhances phosphorylation, activity and protein stability; (T): Both JNK and S6K downregulates tyrosine phosphorylation of IRS-1. (↑) Glucose is effectively incorporated into the tissues; (↓) Glucose uptake is impaired.
Paper: Physiological and Pathogenic Roles of Prolyl Isomerase Pin1 in Metabolic Regulations via Multiple Signal Transduction Pathway Modulations. Yusuke Nakatsu, et al. Int J Mol Sci. 2016 Sep;17(9):1495. PMC5037772, Figure 4
Pathway figure: Pin1 has biphasic effects on insulin signaling
